ETV7: pathway-derived functional interactions
Reactome functional interaction network. Organism: Homo sapiens.

ETV7 is acted on by [expression control] ZEB1.